Possible Drosophila melanogaster genes, matched automatically to the figure's text: Raf, ras, ra, Sos, drk, dos, aos, Egfr, Vno, vn, InR, rack, she, chico, rho, spi, ca, boss
Possible Homo sapiens genes, matched automatically to the figure's text: EGFR, SHE, RHO, STAR

Caption: Panel (A) shows Sl, activated by the insulin pathway, acting as a liaison regulating MAPK pathway ligand processing, to foster MAPK activation to a level promoting growth (red inhibitory interaction). (B) Conversely, for differentiation, reduced insulin receptor signaling leads to lower levels of Sl activation and augmented Spi processing (different from A, gray inhibitory interaction; possibly other targets from those in A), and this, in turn, allows MAPK activation in a manner consistent with promotion of differentiation.
Paper: Insulin Receptor-Mediated Signaling via Phospholipase C-γ Regulates Growth and Differentiation in Drosophila. Juan M. Murillo-Maldonado, et al. PLoS One. 2011;6(11):e28067. PMC3221684, F8
Pathway figure: Insulin Receptor-Mediated Signaling via Phospholipase CG Regulates Growth and Differentiation in Drosophila
